Target: CLEC2B
Organism: Homo sapiens
Identifier: Q92478
Protein name: C-type lectin domain family 2 member B

Regulation collected from pathway and interaction resources:
1. KLRF1 (Killer cell lectin-like receptor subfamily F member 1) acts on CLEC2B [CellPhoneDB, connectomeDB2020; PMID 24223577]
2. Signalling regulators without a cited paper, each activates CLEC2B: CLEC1A [Wang]
3. Signalling regulators without a cited paper, each acts on CLEC2B: CLEC3A [Fantom5, STRING, iTALK]
4. FOXP3 (Forkhead box protein P3) regulates transcription of CLEC2B [HTRIdb; PMID 20554955]

Intercellular roles and location: adhesion, cell adhesion, cell surface, cell surface ligand, extracellular, intracellular, ligand, plasma membrane, receptor, transmembrane